Regulon: Atu5239 regulon
Species: Bradyrhizobium japonicum USDA 110
Database: RegPrecise 3
Regulator family: LacI
Regulator locus tag: bll3974
Regulog: Atu5239 - Rhizobiales
Regulator type: Transcription factor
Size: 8 genes in 1 operons
Method: comparative genomics reconstruction; positions are relative to the first gene's start codon

Regulated operons:
- dsd-bll3980-bll3979-bll3978-bll3977-COG0251-COG3608-Atu5239. Site: TAATGACAACGTTGTCATTC at -67 (score 6.2). Genes: dsd (bll3981): D-serine deaminase; bll3980: ABC transporter, membrane spanning protein; bll3979: ABC transporter, membrane spanning protein (amino acid); bll3978: ABC transporter ATP-binding protein; bll3977: ABC transporter substrate-binding protein; COG0251 (bll3976): Putative translation initiation inhibitor, yjgF family; COG3608 (bll3975): Predicted deacylase; Atu5239 (bll3974): Transcriptional regulator, LacI family.
